Pathway figure: Transcription Factors in Alkaloid Engineering
Paper: Transcription Factors in Alkaloid Engineering. Yasuyuki Yamada, et al. Biomolecules. 2021 Nov;11(11):1719. PMC8615522, F4
Automatic matches of the figure's words to Homo sapiens gene names (unchecked): STS, PSMA1, PSMA2, PSMA3, PSMA4, PSMA5, PSMA6, PSMA7, PSMA8, PSMB1, PSMB10, PSMB2, PSMB3, PSMB4, PSMB5, PSMB6, PSMB7, PSMB8, PSMB9, PSMC1, PSMC2, PSMC3, PSMC4, PSMC5, PSMC6, PSMD1, PSMD10, PSMD11, PSMD12, PSMD13, PSMD14, PSMD2, PSMD3, PSMD4, PSMD5, PSMD6, PSMD7, PSMD8, PSMD9, PSME1, PSME2, PSME3, PSMF1, SEM1, USP5, ZNF346, ZFP36L2, ERF, ETF1, CSE1L, CTNND1, BCAR1, TMX2-CTNND1

Caption: A simplified model of the transcriptional network of JA-signaling in BIA biosynthesis in C. japonica cultured cells and E. californica roots and cultured cells. Boxes with straight lines indicate regulator genes, including promoter regions. Black arrows and T-shaped lines indicate upregulation and inhibition, respectively. Broken lines show indirect or undetermined steps that are possibly involved in uncharacterized proteins or unidentified regulation. Gray dashed lines indicate degradation steps. Biosynthetic enzyme genes involved in late morphine pathway such as T6ODM, NISO, COR, and CODM might be controlled by laticifer-specific regulation, which remains to be determined. Since the functions of COI1, JAZ, and MYC2 proteins in BIA biosynthesis are not fully characterized, it is still unknown whether the expression of WRKY1, bHLH1, and several ERF genes is regulated by MYC2. Unphosphorylated WRKY1 is degraded by 26S proteasome, while unknown tyrosine kinase(s) and protease(s) might be involved in the phosphorylation and degradation of WRKY1, respectively, in C. japonica. BIA biosynthesis is regulated by several non-MYC2-type bHLH TFs (CjbHLH1 in C. japonica and EcbHLH1-1/2 in E. californica), while only bHLH1 is described here. ERF2, ERF3, and ERF4 genes are clustered in the same E. californica genome scaffold, Eca_sc006292.1. Abbreviations: BIA, Benzylisoquinoline alkaloid; CAS/STS, (S)-canadine synthase/(S)-stylopine synthase; CODM, Codeine O-demethylase; COR, Codeinone reductase; NISO, Neopinone isomerase; T6ODM, Thebaine 6-O-demethylase; 6OMT, (S)-norcoclaurine 6-O-methyltransferase; 4’OMT, (S)-3’-hydroxy-N-methylcoclaurine 4’-O-methyltransferase.
